iECO103_1326: Reactions with no subsystem
Organism: Escherichia coli O103:H2 str. 12009
12 reactions and 10 genes.

- D-Fructose 1,6-bisphosphate + Methylglyoxal -> 6-deoxy-5-ketofructose 1-phosphate + Glyceraldehyde 3-phosphate in the cytosol. 6 deoxy 5 ketofructose 1 phosphate synthase 2 (from fdp) (EC 2.2.1.11), encoded by fbp2.
- H2O + UTP -> H+ + Phosphate + UDP in the cytosol. Nucleoside-triphosphatase (UTP) (EC 3.6.1.39, 3.6.1.5, 3.1.3.2, 3.6.1.15), encoded by ntpd2.
- (S)-3-Hydroxyisobutyryl-CoA + H2O -> 3-Hydroxy-2-methylpropanoate + CoA + H+ in the cytosol. 3-hydroxyisobutyryl-CoA hydrolase (EC 3.1.2.4), encoded by ECO103_5001.
- 2-Octaprenyl-6-methoxy-1,4-benzoquinone + S-Adenosyl-L-methionine -> 2-Octaprenyl-3-methyl-6-methoxy-1,4-benzoquinone + S-Adenosyl-L-homocysteine + H+ in the cytosol. URFGTT (EC 2.1.1.163, 2.1.1.201), encoded by ubiE [ECO103_4330].
- H2O + Raffinose C18H32O16 -> D-Fructose + Melibiose in the cytosol. Raffinose hydrolyzing enzyme (EC 3.2.1.26), encoded by ECO103_2888.
- Glucosyl-galactosyl-glucosyl-inner core oligosaccharide lipid A + UDPglucose -> Glucosyl-glucosyl-galactosyl-glucosyl-inner core oligosaccharide lipid A + H+ + UDP in the cytosol. Glucosyltransferase III (LPS core synthesis), encoded by ECO103_4555.
- UDP-N-acetyl-D-glucosamine -> UDP-N-acetyl-D-galactosamine in the cytosol. UDP-N-acetylglucosamine 4-epimerase (EC 5.1.3.7, 5.1.3.2), encoded by ECO103_2509.
- FAD + L-Malate -> FADH2 + Oxaloacetate in the cytosol. (S)-Malate:(acceptor) oxidoreductase (EC 1.1.5.4), encoded by mqo [ECO103_2686].
- O2 + Phenylpyruvate -> 2-Hydroxyphenylacetate + CO2 in the cytosol. Phenylpyruvate:oxygen oxidoreductase (hydroxylating,decarboxylating) (EC 1.13.11.27), encoded by ECO103_5002.
- 2-Demethylmenaquinone 8 + S-Adenosyl-L-methionine -> S-Adenosyl-L-homocysteine + H+ + Menaquinone 8 in the cytosol. S-adenosylmethione:2-demethylmenaquinone methyltransferase, encoded by ubiE [ECO103_4330].
- Cellobiose [extracellular space] + Phosphoenolpyruvate [cytosol] -> 6-Phospho-beta-D-glucosyl-(1,4)-D-glucose [cytosol] + Pyruvate [periplasm]. Cellobiose transport via PEP:Pyr PTS, encoded by ECO103_1669.
- H2O + Sucrose 6-phosphate -> D-Fructose + D-Glucose 6-phosphate in the cytosol. Beta-fructofuranosidase (EC 3.2.1.26), encoded by ECO103_2888.

Genes: fbp2, ntpd2, ECO103_5001, ubiE, ECO103_2888, ECO103_4555, ECO103_2509, mqo, ECO103_5002, ECO103_1669